Relations of Homo sapiens CNDP1 in Recon X, through Pathway Commons
Pathway Commons derived these pairs by rule from the database's reactions. Any PMIDs belong to those reactions, and may not test the pair.

CNDP1 catalyses a step that follows the step catalysed by ALDH1A3 [PMID 4919261, 6884990, 6993048, 12473676, 12810727, 20178671]; ALDH3A1 [PMID 4919261, 6884990, 6993048, 12473676, 12810727, 20178671]; ALDH3B1 [PMID 4919261, 6884990, 6993048, 12473676, 12810727, 20178671]; ALDH3B2 [PMID 4919261, 6884990, 6993048, 12473676, 12810727, 20178671]; ANPEP [PMID 4919261, 6993048, 12473676, 12675513, 20178671]; BAAT [PMID 4919261, 6993048, 11980911, 12473676, 20178671]; CAD [PMID 4919261, 6469715, 6993048, 10347152, 12473676, 20178671]; CNDP2 [PMID 964683, 4074331, 4919261, 6993048, 12473676, 20178671]; DPEP1 [PMID 964683, 4074331, 4919261, 6993048, 12473676, 20178671]; ENPP1 [PMID 3741411, 4919261, 6884990, 6993048, 10884298, 12239217 and 4 more]; GATM [PMID 4919261, 6993048, 8547310, 12473676, 20178671]; GGCT [PMID 2570694, 4919261, 6993048, 12473676, 20178671]; GPT [PMID 4919261, 6993048, 11863375, 12473676, 20178671]; GPT2 [PMID 4919261, 6993048, 11863375, 12473676, 20178671]; HACD1 [PMID 4919261, 6993048, 8602861, 8661012, 10395894, 10721716 and 3 more]; HACD2 [PMID 4919261, 6993048, 8602861, 8661012, 10395894, 10721716 and 3 more]; KYNU [PMID 4919261, 6993048, 9180257, 12473676, 20178671]; LAP3 [PMID 4919261, 6993048, 12473676, 12675513, 20178671]; NME1 [PMID 1296212, 3003500, 4762917, 4797019, 4822504, 4919261 and 5 more]; NME1-NME2 [PMID 1296212, 3003500, 4762917, 4797019, 4822504, 4919261 and 5 more]; NME2 [PMID 1296212, 3003500, 4762917, 4797019, 4822504, 4919261 and 5 more]; NME3 [PMID 1296212, 3003500, 4762917, 4797019, 4822504, 4919261 and 5 more]; NME4 [PMID 1296212, 3003500, 4762917, 4797019, 4822504, 4919261 and 5 more]; NME5 [PMID 1296212, 3003500, 4762917, 4797019, 4822504, 4919261 and 5 more]; NME6 [PMID 1296212, 3003500, 4762917, 4797019, 4822504, 4919261 and 5 more].
CNDP1 catalyses a step that follows the step catalysed by NME7 [PMID 1296212, 3003500, 4762917, 4797019, 4822504, 4919261 and 5 more]; NUDT12 [PMID 3741411, 4919261, 6884990, 6993048, 10884298, 12239217 and 4 more]; PEPD [PMID 2317925, 4919261, 6993048, 12473676, 14580160, 15552267 and 2 more]; PKLR [PMID 1296212, 3003500, 4762917, 4797019, 4822504, 4919261 and 5 more]; PKM [PMID 1296212, 3003500, 4762917, 4797019, 4822504, 4919261 and 5 more]; PLPBP [PMID 4919261, 6993048, 12473676, 20178671]; SHMT1 [PMID 627563, 4919261, 6993048, 8505317, 8611185, 9038835 and 2 more]; SLC15A3 [PMID 4026801, 12905028, 16289537, 17681807]; SLC15A4 [PMID 4026801, 12905028, 16289537, 17681807]; SLC1A4 [PMID 4919261, 6993048, 12473676, 14502423, 14530974, 20178671]; SLC1A5 [PMID 4919261, 6993048, 12473676, 14530974, 20178671]; SLC36A1 [PMID 4919261, 6993048, 11390972, 11959859, 12473676, 20178671]; SLC38A1 [PMID 1348489, 4919261, 6993048, 7534987, 8954799, 10747860 and 11 more]; SLC38A2 [PMID 1348489, 4919261, 6993048, 7534987, 8954799, 10747860 and 11 more]; SLC38A3 [PMID 4919261, 6993048, 10823827, 12473676, 12845534, 20178671]; SLC38A4 [PMID 1348489, 4919261, 6993048, 7534987, 8954799, 10747860 and 11 more]; SLC38A5 [PMID 4919261, 6993048, 10823827, 12473676, 12845534, 18195088 and 1 more]; SLC3A2 [PMID 4919261, 6993048, 10734121, 10863037, 11546643, 12473676 and 3 more]; SLC6A14 [PMID 1348489, 4919261, 6993048, 7534987, 8954799, 10747860 and 12 more]; SLC6A5 [PMID 4919261, 6993048, 12473676, 12719981, 20178671]; SLC7A1 [PMID 1348489, 4919261, 6993048, 7534987, 8954799, 10747860 and 11 more]; SLC7A10 [PMID 4919261, 6993048, 10734121, 10863037, 12473676, 14770310 and 1 more]; SLC7A2 [PMID 1348489, 4919261, 6993048, 7534987, 8954799, 10747860 and 11 more]; SLC7A3 [PMID 1348489, 4919261, 6993048, 7534987, 8954799, 10747860 and 11 more]; SLC7A5 [PMID 4919261, 6993048, 12473676, 14770309, 14770310, 20178671].
CNDP1 catalyses a step that follows the step catalysed by SLC7A6 [PMID 4919261, 6993048, 11546643, 12473676, 14770309, 14770310 and 2 more]; SLC7A7 [PMID 4919261, 6993048, 11546643, 12473676, 18195088, 20178671]; SLC7A8 [PMID 4919261, 6993048, 10734121, 10863037, 12473676, 14770310 and 1 more]; TPP1 [PMID 3293467, 4778946, 4919261, 6746633, 6993048, 7171621 and 2 more].
CNDP1 catalyses a step that precedes the step catalysed by ALDH1A3 [PMID 4919261, 6884990, 6993048, 12473676, 12810727, 20178671]; ALDH3A1 [PMID 4919261, 6884990, 6993048, 12473676, 12810727, 20178671]; ALDH3B1 [PMID 4919261, 6884990, 6993048, 12473676, 12810727, 20178671]; ALDH3B2 [PMID 4919261, 6884990, 6993048, 12473676, 12810727, 20178671]; BAAT [PMID 4919261, 6993048, 11980911, 12473676, 20178671]; CNDP2 [PMID 964683, 4074331, 4919261, 6993048, 12473676, 20178671]; DPEP1 [PMID 964683, 4074331, 4919261, 6993048, 12473676, 20178671]; ENPP1 [PMID 3741411, 4919261, 6884990, 6993048, 10884298, 12239217 and 4 more]; FAM227B [PMID 448355, 487087, 4026801]; GALK1 [PMID 448355, 487087, 4026801]; GATM [PMID 4919261, 6993048, 8547310, 12473676, 20178671]; GGT1 [PMID 4919261, 6993048, 12473676, 15469854, 20178671]; GNMT [PMID 4919261, 6993048, 10843803, 11810299, 12473676, 20178671]; GPT [PMID 4919261, 6993048, 11863375, 12473676, 20178671]; GPT2 [PMID 4919261, 6993048, 11863375, 12473676, 20178671]; GSS [PMID 4919261, 6993048, 12473676, 20178671]; HAL [PMID 4026801, 8530107]; HDC [PMID 4026801, 14466899]; NUDT12 [PMID 3741411, 4919261, 6884990, 6993048, 10884298, 12239217 and 4 more]; PEPD [PMID 2317925, 4919261, 6993048, 12473676, 14580160, 15552267 and 2 more]; PLPBP [PMID 4919261, 6993048, 12473676, 20178671]; SHMT1 [PMID 4919261, 6993048, 8505317, 8611185, 9038835, 12473676 and 1 more]; SLC1A4 [PMID 4919261, 6993048, 12473676, 14530974, 20178671]; SLC1A5 [PMID 4919261, 6993048, 12473676, 14530974, 20178671]; SLC32A1 [PMID 4026801, 4919261, 6993048, 12473676, 12750892, 15383652 and 1 more].
CNDP1 catalyses a step that precedes the step catalysed by SLC36A1 [PMID 4919261, 6993048, 11390972, 11959859, 12473676, 20178671]; SLC38A3 [PMID 4026801, 4919261, 6993048, 10823827, 12473676, 12845534 and 2 more]; SLC38A5 [PMID 4026801, 4919261, 6993048, 10823827, 12473676, 12845534 and 2 more]; SLC3A1 [PMID 4919261, 6993048, 10958334, 11546643, 12473676, 18195088 and 2 more]; SLC3A2 [PMID 4919261, 6993048, 10734121, 10863037, 12473676, 14770310 and 1 more]; SLC6A5 [PMID 4919261, 6993048, 12473676, 12719981, 20178671]; SLC7A1 [PMID 4026801, 12506130, 14770310, 17494634]; SLC7A10 [PMID 4919261, 6993048, 10734121, 10863037, 12473676, 14770310 and 1 more]; SLC7A5 [PMID 4026801, 4919261, 6993048, 12473676, 14770309, 14770310 and 1 more]; SLC7A6 [PMID 4026801, 4919261, 6993048, 12473676, 14770309, 14770310 and 1 more]; SLC7A8 [PMID 4919261, 6993048, 10734121, 10863037, 12473676, 14770310 and 1 more]; SLC7A9 [PMID 4919261, 6993048, 10958334, 11546643, 12473676, 18195088 and 2 more]; TPP1 [PMID 3293467, 4778946, 4919261, 6746633, 6993048, 7171621 and 2 more].
CNDP1 controls consumption of L-alanine [PMID 4919261, 6993048, 12473676, 20178671]; carnosine [PMID 4026801]; glycine [PMID 4919261, 6993048, 12473676, 20178671]; glycylglycine [PMID 4919261, 6993048, 12473676, 20178671].
CNDP1 controls production of L-alanine [PMID 4919261, 6993048, 12473676, 20178671]; L-histidine [PMID 4026801]; beta-alanine [PMID 4026801]; glycine [PMID 4919261, 6993048, 12473676, 20178671]; glycylglycine [PMID 4919261, 6993048, 12473676, 20178671].